Nucleotide Excision Repair

Organism: Gallus gallus
Source: Reactome R-GGA-353303

In nucleotide excision repair (NER) endonucleases incise the affected DNA strand on both the sides of the base damage, allowing removal of an oligonucleotide containing the damage and subsequent replacement of the missing DNA piece by DNA synthesis and ligation. In humans, NER is well characterized as two related pathways called global genomic repair (GG-NER, transcription-independent) and transcription-coupled NER (TC-NER). Except for the initial recognition of DNA damage, these pathways are very similar and utilize the same molecular machinery to repair the damage. In chicken, however, these pathways are not characterized in detail.

Parent pathway: DNA repair
Child pathways:
- DNA damage recognition in global genomic repair

Steps in order:

Step 1: Recruitment of repair factors to form the preincision complex
Inputs: chSNM1A-PIAS1 complex + ERCC5 (Unknown) + DDB1, DNA damage-binding protein 1 + RPA heterotrimer + XP-C-RAD23B complex to damaged DNA site + XP-A, DNA-repair protein complementing XP-A cells homolog (XPA) + DNA excision repair protein ERCC-3 (ERCC3) + TFIIH, General transcription factor IIH subunit 5 (GTF2H5) + monoubiquitinated PCNA
Outputs: Pre-incision complex in GG-NER
Compartment: nucleoplasm
Binding of XP-C:RAD23B complex to the damaged site on the DNA substrate is followed by recruitment of XP-A and the RPA heterotrimer, initiating formation of the incision complex. This includes a serial assembly of the remainder of the NER (nucleotide excision repair) machinery consisting of TFIIH, XPG, SNM1 family proteins etc. The action of DNA helicases in the TFIIH complex partially denatures the DNA template generating a bubble structure and exposing a fragment of ssDNA containing the lesion for endonuclease activity. The subsequent events involving, formation of an active incision complex around the bubble structure by specific NER endonucleases and leading to the excision of ~27 30 bp of damaged ssDNA are not well characterized in chicken.
Where:
  chSNM1A-PIAS1 complex = complex of chSNM1A, DNA cross-link repair 1A protein (DCLRE1A), PIAS1, protein inhibitor of activated STAT, 1
  RPA heterotrimer = complex of RCF4 (RCJMB04_37a17), RPA1 (Replication protein A1), RPA3 (Unknown)
  XP-C-RAD23B complex to damaged DNA site = complex of damaged DNA substrate, XP-C-RAD23B heterodimer
  XP-C-RAD23B heterodimer = complex of RAD23B (Unknown), XPC (Unknown)
  monoubiquitinated PCNA = complex of Ubiquitin, PCNA, Proliferating cell nuclear antigen
  Ubiquitin = any of ubiquitin (RPS27A), ubiquitin (UBA52), ubiquitin (UBB 1), ubiquitin (UBB 2), ubiquitin (UBB 3), ubiquitin (UBB 4)
  Pre-incision complex in GG-NER = complex of chSNM1A-PIAS1 complex, ERCC5 (Unknown), DDB1, DNA damage-binding protein 1, XP-C-RAD23B complex to damaged DNA site, RPA heterotrimer, XP-A, DNA-repair protein complementing XP-A cells homolog (XPA), DNA excision repair protein ERCC-3 (ERCC3), TFIIH, General transcription factor IIH subunit 5 (GTF2H5), monoubiquitinated PCNA
PMID: 15572677, 12773817, 15642098, 1764072
Leads to: step 2

Step 2: Repair of ~27-30 bp long patch by DNA Pol Epsilon
Inputs: incised DNA without lesion + dNTP
Outputs: newly synthesized DNA fragment + incised DNA without lesion
Compartment: nucleoplasm
Enzyme or catalyst: POLE2, DNA polymerase epsilon subunit 2, DNA polymerase activity
Activated by: PCNA-homotrimer | RFC2 | RPA heterotrimer
The resultant gap is filled by polymerase activities of Pol epsilon. Accessory replication protein factors including of RPA, PCNA and RFC play a role in this synthesis. This reaction takes place in the 'nucleus' and is mediated by the 'DNA directed DNA polymerase activity' of 'DNA polymerase epsilon'.
Where:
  dNTP = 2'-deoxyribonucleoside triphosphate
  PCNA-homotrimer = complex of 3 PCNA, Proliferating cell nuclear antigen
PMID: 15642098
Leads to: step 3

Step 3: Ligation of newly synthesized repair patch to incised DNA in GG-NER
Inputs: incised DNA without lesion + newly synthesized DNA fragment
Outputs: Repaired double-stranded DNA
Compartment: nucleoplasm
Enzyme or catalyst: LIG3 (RCJMB04_4j11), ligase activity (EC 6)
DNA ligase seals the newly synthesized repair patch to the incised DNA restoring the covalent integrity of the repaired strand.
PMID: 2234061, 7565692, 10197977

Members (sub-pathways included) (16): DCLRE1A, DDB1, ERCC3, GTF2H5, PCNA, PIAS1, POLE2, RCJMB04_37a17, RCJMB04_4j11, RFC2, RPA1, RPS27A, UBA52, UBB, Unknown, XPA